An enzyme

[Reaction]
  L-tryptophan = tryptamine + CO2

[Reactions in KEGG]
  4-Hydroxy-L-tryptophan <=> 4-Hydroxytryptamine + CO2 (R11932)
  L-Tryptophan <=> Tryptamine + CO2 (R00685)

[Substrates]
  L-tryptophan

[Products]
  tryptamine; CO2

[Pathways]
  Tryptophan metabolism (map00380)
  Indole alkaloid biosynthesis (map00901)
  Metabolic pathways (map01100)
  Biosynthesis of secondary metabolites (map01110)

This enzyme is L-tryptophan decarboxylase.
EC 4.1.1.105
Class: Lyases > Carbon-carbon lyases > Carboxy-lyases
Systematic name: L-tryptophan carboxy-lyase
Also called: psiD (gene name); TDC (gene name)

[Comment]
  The enzyme has been characterized from bacteria, plants, and fungi. Unlike EC 4.1.1.28, aromatic-L-amino-acid decarboxylase, this enzyme is specific for L-tryptophan.

[Orthologs]
  L-tryptophan decarboxylase (PSID, K22433)
  aromatic-L-amino-acid/L-tryptophan decarboxylase (DDC, TDC, K01593): human DDC; Arabidopsis AAS

[History]
  EC 4.1.1.105 created 2017

[References]
  Noe W et al. Tryptophan decarboxylase from Catharanthus roseus cell suspension cultures: purification, molecular and kinetic data of the homogenous protein. Plant Mol Biol 3:281-8 (1984) PMID:24310513
  Buki KG et al. Partial purification and some properties of tryptophan decarboxylase from a Bacillus strain. Acta Microbiol Hung 32:65-73 (1985) PMID:4036551
  Nakazawa H et al. Constitutive aromatic L-amino acid decarboxylase from Micrococcus percitreus. Biochem Biophys Res Commun 61:75-82 (1974) PMID:4441405
  Lopez-Meyer M and Nessler CL. Tryptophan decarboxylase is encoded by two autonomously regulated genes in Camptotheca acuminata which are differentially expressed during development and stress. Plant J 11:1167-75 (1997) PMID:9225462
  Fricke J et al. Enzymatic Synthesis of Psilocybin. Angew Chem Int Ed Engl 56:12352-12355 (2017) PMID:28763571
